Category: Bile acid:sodium symporter (BASS) (TC 2.A.28)
Organism: Homo sapiens
Source: UniProt family, family

Members (7):
- SLC10A1, SLC10A2, SLC10A3, SLC10A4, SLC10A5, SLC10A6, SLC10A7